Research Progress of Ferroptosis in Adiposity-Based Chronic Disease (ABCD)
Research Progress of Ferroptosis in Adiposity-Based Chronic Disease (ABCD). Huijun Du, et al. Oxid Med Cell Longev. 2022;2022:1052699. PMC9056228, F2

Defense systems: (1) GPX4–GSH axis; (2) FSP1-COQ10-NAD(P)H pathway; (3) DHODH-mediated ferroptosis defense; (4) GCH1–BH4–DHFR axis; (5) ESCRT III-mediated plasma membrane repair system.

Text mining of the figure suggests these Homo sapiens genes: DHFR, KLHL27, DHODH, GPX4
Text mining of the figure suggests these Mus musculus genes: Dhfr, Ipp, Dhodh, Gpx4
